Reaction: (25R)-3alpha,7alpha-dihydroxy-5beta-cholestan-26-oate + 6 an oxidized adrenodoxin + 4 H2O = 5 H(+) + 5beta-cholestane-3alpha,7alpha-diol + 3 O2 + 6 a reduced  adrenodoxin
Mass and charge balanced.
Compounds:
- (25R)-3alpha,7alpha-dihydroxy-5beta-cholestan-26-oate (MNXM1107209; chebi:58750), C27H45O4, charge -1, SMILES C[C@H](CCC[C@@H](C)[C@H]1CC[C@H]2[C@@H]3[C@H](O)C[C@@H]4C[C@H](O)CC[C@]4(C)[C@H]3CC[C@]12C)C(=O)[O-]
- an oxidized adrenodoxin (MNXM1195; metacycM:Oxidized-adrenal-ferredoxins), Fe2S2*8, charge 2, SMILES [*][*][Fe+3]1([*][*])[S-2][Fe+3]([*][*])([*][*])[S-2]1
- H2O (WATER; mnx:WATER), H2O, charge 0, SMILES [H]O[H]
- H(+) (MNXM1; mnx:PROTON), H, charge 1, SMILES [H+]
- 5beta-cholestane-3alpha,7alpha-diol (MNXM730484; chebi:28047), C27H48O2, charge 0, SMILES CC(C)CCC[C@@H](C)[C@H]1CC[C@H]2[C@@H]3[C@H](O)C[C@@H]4C[C@H](O)CC[C@]4(C)[C@H]3CC[C@]12C
- O2 (MNXM735438; chebi:15379), O2, charge 0, SMILES O=O
- a reduced  adrenodoxin (MNXM804; metacycM:Reduced-adrenal-ferredoxins), Fe2S2*8, charge 1, SMILES [*][*][Fe+2]1([*][*])[S-2][Fe+3]([*][*])([*][*])[S-2]1

The same reaction in each source database:
- MetaCyc: 5beta-cholestane-3alpha,7alpha-diol + 6 a reduced  adrenodoxin + 5 H+ + 3 dioxygen => (25R)-3alpha,7alpha-dihydroxy-5-beta-cholestanate + 6 an oxidized adrenodoxin + 4 H2O
- ModelSEED: 3 O2 + 5 H+ + 5beta-Cholestane-3alpha,7alpha-diol + 6 Reduced-adrenal-ferredoxins = 4 H2O + 3alpha,7alpha-Dihydroxy-5beta-cholestanate + 6 Oxidized-adrenal-ferredoxins

Names: 5beta-cholestane-3alpha,7alpha-diol 26-monooxygenase; cholestanetriol 26-monooxygenase
EC numbers: 1.14.15.15 (cholestanetriol 26-monooxygenase)
Source identifiers: MetaCyc RXN-13713, ModelSEED rxn42798
MetaNetX MNXR118264
